ILS1 (SGD:S000000172)
GO-CAM causal activity model. Organism: Saccharomyces cerevisiae S288C.

Annotated activities:
- ILS1 has isoleucine-tRNA ligase activity [direct assay: PMID 7619074, PMID 782885]
- ILS1 has no recorded biological process [no data found: GO_REF:0000015]
Other statements:
- ILS1 (located in cytosol) [direct assay: PMID 7619074]